Aqp4-beta-dystroglycan complex, retinal Mueller cells
Organism: Rattus norvegicus
Source: CORUM 5.0

Subunits:
- Aqp4
- Dag1